Relations of Homo sapiens RELL1 in Comparative Toxicogenomics Database, through Pathway Commons
Gene-to-gene relations here were derived automatically, often by joining two papers through a shared chemical. They need not mean that one gene acts on the other.

RELL1 has its expression controlled by INS [PMID 28628672]; NOG [PMID 27188386].
RELL1 is affected by 3-isobutyl-1-methyl-7H-xanthine [PMID 28628672]; FR900359 [PMID 37730182]; aflatoxin B1 [PMID 27153756]; all-trans-retinoic acid [PMID 33167477]; benzo[a]pyrene [PMID 27901495, 32234424]; benzo[a]pyrene diol epoxide I [PMID 19150397]; bisphenol A [PMID 28628672, 31601247]; caffeine [PMID 35688186]; cobalt dichloride [PMID 19320972]; crocidolite asbestos [PMID 29523930]; cyclosporin A [PMID 20106945]; dexamethasone [PMID 28628672]; dorsomorphin [PMID 27188386]; doxorubicin [PMID 29803840]; ethyl methanesulfonate [PMID 23649840]; formaldehyde [PMID 23649840]; fulvestrant [PMID 31601247]; indometacin [PMID 28628672]; methyl methanesulfonate [PMID 23649840]; paracetamol [PMID 21420995]; sodium arsenite [PMID 28595984, 29319823]; trichostatin A [PMID 24935251, 26272509, 27188386, 28542535]; valproic acid [PMID 19136453, 23179753, 24383497, 24935251, 25979313, 26272509 and 1 more].